Bamifylline
KEGG drug group DG01064

Class:
Respiratory system agent
DG01616  Xanthine derivative
DG01609  Xanthine-type bronchodilator

Members:
D07491  Bamifylline (INN)
D03051  Bamifylline hydrochloride (USAN)

Comment:
ATC code: R03DA08
